Lapatinib (part 2 of 2)
Homo sapiens, Comparative Toxicogenomics Database, MeSH D000077341

- Lapatinib inhibits the reaction [sodium arsenite results in decreased phosphorylation of RB1 protein] (PMID 32890875)
- [Lapatinib results in decreased susceptibility to Lapatinib] which results in increased phosphorylation of RELA protein (PMID 26643609)
- Niclosamide inhibits the reaction [[Lapatinib results in decreased susceptibility to Lapatinib] which results in increased phosphorylation of RELA protein] (PMID 26643609)
- [Genistein co-treated with Lapatinib] inhibits the reaction [[sodium arsenite results in increased abundance of Arsenic] which results in increased expression of SNAI1 protein] (PMID 33396024)
- Lapatinib inhibits the reaction [[sodium arsenite results in increased abundance of Arsenic] which results in increased expression of SNAI1 mRNA] (PMID 33396024)
- Lapatinib inhibits the reaction [[sodium arsenite results in increased abundance of Arsenic] which results in increased expression of SNAI1 protein] (PMID 33396024)
- Lapatinib inhibits the reaction [sodium arsenite results in increased expression of SNAI1 protein] (PMID 32890875)
- [Lapatinib results in decreased susceptibility to Lapatinib] which results in increased expression of SNAI1 protein (PMID 26643609)
- Niclosamide inhibits the reaction [[Lapatinib results in decreased susceptibility to Lapatinib] which results in increased expression of SNAI1 protein] (PMID 26643609)
- SNAI1 protein results in decreased susceptibility to Lapatinib (PMID 26643609)
- [Genistein co-treated with Lapatinib] inhibits the reaction [[sodium arsenite results in increased abundance of Arsenic] which results in increased expression of SNAI2 protein] (PMID 33396024)
- Lapatinib inhibits the reaction [[sodium arsenite results in increased abundance of Arsenic] which results in increased expression of SNAI2 mRNA] (PMID 33396024)
- Lapatinib inhibits the reaction [[sodium arsenite results in increased abundance of Arsenic] which results in increased expression of SNAI2 protein] (PMID 33396024)
- [Lapatinib results in decreased susceptibility to Lapatinib] which results in increased expression of SOX2 protein (PMID 26643609)
- Lapatinib inhibits the reaction [sodium arsenite results in increased phosphorylation of SRC protein] (PMID 32890875)
- [Lapatinib results in decreased susceptibility to Lapatinib] which results in increased phosphorylation of SRC protein (PMID 26643609)
- Niclosamide inhibits the reaction [[Lapatinib results in decreased susceptibility to Lapatinib] which results in increased phosphorylation of SRC protein] (PMID 26643609)
- Lapatinib inhibits the reaction [sodium arsenite results in increased phosphorylation of STAT3 protein] (PMID 32890875)
- TGFB1 protein results in decreased susceptibility to Lapatinib (PMID 26643609)
- [Lapatinib results in decreased susceptibility to Lapatinib] which results in decreased expression of TMPRSS2 protein (PMID 38445457)
- Lapatinib inhibits the reaction [[sodium arsenite results in increased abundance of Arsenic] which results in increased expression of TWIST1 mRNA] (PMID 33396024)
- Lapatinib inhibits the reaction [[sodium arsenite results in increased abundance of Arsenic] which results in increased expression of TWIST1 protein] (PMID 33396024)
- [Lapatinib results in decreased activity of UGT1A3 protein] which results in decreased glucuronidation of obeticholic acid (PMID 31299240)
- [Lapatinib results in decreased activity of UGT1A3 protein] which results in decreased glucuronidation of Ursodeoxycholic Acid (PMID 31299240)
- AKT activator SC79 inhibits the reaction [Lapatinib inhibits the reaction [sodium arsenite results in increased expression of VEGFA protein]] (PMID 32890875)
- Lapatinib inhibits the reaction [sodium arsenite results in increased expression of VEGFA protein] (PMID 32890875)
- SB 203580 inhibits the reaction [Lapatinib inhibits the reaction [sodium arsenite results in increased expression of VEGFA protein]] (PMID 32890875)
- [Genistein co-treated with Lapatinib] inhibits the reaction [[sodium arsenite results in increased abundance of Arsenic] which results in increased expression of VIM protein] (PMID 33396024)
- Lapatinib inhibits the reaction [[sodium arsenite results in increased abundance of Arsenic] which results in increased expression of VIM mRNA] (PMID 33396024)
- Lapatinib inhibits the reaction [[sodium arsenite results in increased abundance of Arsenic] which results in increased expression of VIM protein] (PMID 33396024)
- Lapatinib inhibits the reaction [sodium arsenite results in increased expression of VIM protein] (PMID 32890875)
- [Lapatinib results in decreased susceptibility to Lapatinib] which results in increased expression of VIM protein (PMID 26643609)
- Niclosamide inhibits the reaction [[Lapatinib results in decreased susceptibility to Lapatinib] which results in increased expression of VIM protein] (PMID 26643609)

Effects on cell and tissue processes:
- CYP3A5 protein inhibits the reaction [[Lapatinib results in increased activation of cysteine-type endopeptidase activity involved in apoptotic process] which results in increased activity of CASP3 protein], in Hep G2 Cells (PMID 37788138)
- CYP3A7 protein inhibits the reaction [[Lapatinib results in increased activation of cysteine-type endopeptidase activity involved in apoptotic process] which results in increased activity of CASP3 protein], in Hep G2 Cells (PMID 37788138)
- Lapatinib results in increased activation of cysteine-type endopeptidase activity involved in apoptotic process, in Hepatocytes, Cells, Cultured (PMID 29655783)
- [Lapatinib results in increased activation of cysteine-type endopeptidase activity involved in apoptotic process] which results in increased activity of CASP3 protein, in Hep G2 Cells (PMID 37788138)
- [Lapatinib results in increased activation of cysteine-type endopeptidase activity involved in apoptotic process] which results in increased activity of CASP7 protein, in Hep G2 Cells (PMID 37788138)
- [Lapatinib results in increased activation of cysteine-type endopeptidase activity involved in apoptotic process] which results in increased activity of CASP9 protein, in Hep G2 Cells (PMID 37788138)
- 2-(4-nitrophenyl)-4-(4-fluorophenyl)-5-(4-pyridinyl)-1H-imidazole inhibits the reaction [Lapatinib results in increased apoptotic process], in Blood, Cell Line, Tumor (PMID 29387217)
- Bortezomib promotes the reaction [Lapatinib results in increased apoptotic process], in Breast, Cell Line, Tumor (PMID 20701607)
- [Lapatinib co-treated with bafilomycin A] results in increased apoptotic process, in Lung, Cell Line, Tumor (PMID 25981168)
- [Lapatinib co-treated with concanamycin A] results in increased apoptotic process, in Lung, Cell Line, Tumor (PMID 25981168)
- [Lapatinib co-treated with sodium arsenite] results in increased apoptotic process, in Urothelium, Cell Line, Transformed (PMID 32890875)
- Lapatinib promotes the reaction [Bortezomib results in increased apoptotic process], in Breast, Cell Line, Tumor (PMID 20701607)
- Lapatinib results in increased apoptotic process, in Breast, Cell Line, Tumor (PMID 20701607, 25221644)
- Lapatinib results in increased apoptotic process, in Blood, Cell Line, Tumor (PMID 29387217)
- Lapatinib results in decreased ATP biosynthetic process, in Hepatocytes, Cells, Cultured (PMID 29655783)
- [Lapatinib co-treated with Tamoxifen] results in decreased cell cycle, in Mammary Glands, Human, Cell Line, Tumor (PMID 15665275)
- 2-(4-nitrophenyl)-4-(4-fluorophenyl)-5-(4-pyridinyl)-1H-imidazole inhibits the reaction [Lapatinib results in decreased cell population proliferation], in Blood, Cell Line, Tumor (PMID 29387217)
- Bortezomib promotes the reaction [Lapatinib results in decreased cell population proliferation], in Breast, Cell Line, Tumor (PMID 20701607)
- ERBB2 protein affects the reaction [Lapatinib results in decreased cell population proliferation], in Breast, Cell Line, Tumor (PMID 25221644)
- [Lapatinib co-treated with bafilomycin A] results in decreased cell population proliferation, in Lung, Cell Line, Tumor (PMID 25981168)
- [Lapatinib co-treated with concanamycin A] results in decreased cell population proliferation, in Lung, Cell Line, Tumor (PMID 25981168)
- Lapatinib promotes the reaction [pirfenidone results in decreased cell population proliferation], in HCT116 Cells (PMID 28739874)
- Lapatinib results in decreased cell population proliferation, in Breast, Cell Line, Tumor (PMID 20701607, 25221644)
- Lapatinib results in decreased cell population proliferation, in HCT116 Cells (PMID 28739874)
- Lapatinib results in decreased cell population proliferation, in Blood, Cell Line, Tumor (PMID 29387217)
- [Lapatinib results in increased susceptibility to Tamoxifen] which results in decreased cell population proliferation, in Mammary Glands, Human, Cell Line, Tumor (PMID 15665275)
- pirfenidone promotes the reaction [Lapatinib results in decreased cell population proliferation], in HCT116 Cells (PMID 28739874)
- [pirfenidone results in increased susceptibility to Lapatinib] which results in decreased cell population proliferation, in HCT116 Cells (PMID 28739874)
- [pirfenidone results in increased susceptibility to Lapatinib] which results in decreased cell population proliferation, in A549 Cells (PMID 28739874)
- [pirfenidone results in increased susceptibility to Lapatinib] which results in decreased cell population proliferation, in Colon, Cell Line, Tumor (PMID 28739874)
- [pirfenidone results in increased susceptibility to Lapatinib] which results in decreased cell population proliferation, in Pancreas, Cell Line, Tumor (PMID 28739874)
- AKT activator SC79 affects the reaction [Lapatinib affects the reaction [sodium arsenite affects cellular metabolic process]], in Urothelium, Cell Line, Transformed (PMID 32890875)
- Lapatinib affects the reaction [sodium arsenite affects cellular metabolic process], in Urothelium, Cell Line, Transformed (PMID 32890875)
- [Lapatinib co-treated with Dronabinol] results in decreased cellular metabolic process, in Breast, Cell Line, Tumor (PMID 29940172)
- SB 203580 affects the reaction [Lapatinib affects the reaction [sodium arsenite affects cellular metabolic process]], in Urothelium, Cell Line, Transformed (PMID 32890875)
- [Lapatinib metabolite results in increased cellular response to UV] which results in increased cellular response to DNA damage stimulus, in Dermis, Fibroblasts (PMID 32815004)
- [[Lapatinib metabolite results in increased cellular response to UV] which results in increased cellular response to DNA damage stimulus] which results in increased abundance of 8-Hydroxy-2'-Deoxyguanosine, in Dermis, Fibroblasts (PMID 32815004)
- [Lapatinib results in increased cellular response to UV] which results in increased cellular response to DNA damage stimulus, in Dermis, Fibroblasts (PMID 32815004)
- Lapatinib metabolite results in increased cellular response to UV, in Dermis, Fibroblasts (PMID 32815004)
- Lapatinib results in increased cellular response to UV, in Dermis, Fibroblasts (PMID 32815004)
- Lapatinib results in decreased doxorubicin transport, in MCF-7 Cells (PMID 18829547)
- [Lapatinib results in decreased doxorubicin transport] which results in increased susceptibility to Doxorubicin, in MCF-7 Cells (PMID 18829547)
- Lapatinib inhibits the reaction [[sodium arsenite affects mitotic cell cycle] which results in decreased G0 to G1 transition], in Urothelium, Cell Line, Transformed (PMID 32890875)
- Lapatinib results in increased lysosomal lumen pH elevation, in Hep G2 Cells, Lysosomes (PMID 35182693)
- Lapatinib affects lysosomal protein catabolic process, in Hep G2 Cells, Lysosomes (PMID 35182693)
- Lapatinib results in decreased MAPK cascade, in Mammary Glands, Human, Cell Line, Tumor (PMID 15665275)
- Lapatinib results in decreased methotrexate transport, in HEK293 Cells (PMID 18829547)
- Lapatinib inhibits the reaction [[sodium arsenite affects mitotic cell cycle] which results in increased mitotic S phase], in Urothelium, Cell Line, Transformed (PMID 32890875)
- Lapatinib results in decreased mitotic cell cycle process, in Hep G2 Cells (PMID 37788138)
- [CYP3A4 protein results in increased metabolism of Lapatinib] which results in decreased NADH regeneration, in Hep G2 Cells (PMID 26958860)
- Lapatinib metabolite results in decreased NADH regeneration, in Hep G2 Cells (PMID 26958860)
- [CYP3A4 protein results in increased metabolism of Lapatinib] which results in decreased NADPH regeneration, in Hep G2 Cells (PMID 26958860)
- Lapatinib metabolite results in decreased NADPH regeneration, in Hep G2 Cells (PMID 26958860)
- Lapatinib results in increased negative regulation of ATP biosynthetic process, in Intestines, Jejunum, Spheroids, Cellular (PMID 37660997)
- [Benzoates analog results in increased susceptibility to Lapatinib] which results in increased negative regulation of cell population proliferation, in Myeloid Cells, Cell Line, Tumor (PMID 29472718)
- Lapatinib results in increased negative regulation of mitotic cell cycle, in Blood, Cell Line, Tumor (PMID 29387217)
- [Lapatinib results in decreased susceptibility to Lapatinib] which results in decreased positive regulation of apoptotic process, in Mammary Glands, Human, Cell Line, Tumor (PMID 26643609)
- Lapatinib results in increased positive regulation of apoptotic process, in Mammary Glands, Human, Cell Line, Tumor (PMID 26643609)
- [Lapatinib metabolite co-treated with Glucose deficiency] results in decreased positive regulation of ATP biosynthetic process, in Hep G2 Cells (PMID 26958860)
- [Lapatinib results in decreased susceptibility to Lapatinib] which results in increased positive regulation of cell migration, in Mammary Glands, Human, Cell Line, Tumor (PMID 26643609)
- Niclosamide inhibits the reaction [[Lapatinib results in decreased susceptibility to Lapatinib] which results in increased positive regulation of cell migration], in Mammary Glands, Human, Cell Line, Tumor (PMID 26643609)
- Lapatinib results in decreased positive regulation of cell population proliferation, in Mammary Glands, Human, Cell Line, Tumor (PMID 26643609)
- [Lapatinib results in decreased susceptibility to Lapatinib] which results in increased positive regulation of cell population proliferation, in Mammary Glands, Human, Cell Line, Tumor (PMID 26643609)
- Niclosamide inhibits the reaction [[Lapatinib results in decreased susceptibility to Lapatinib] which results in increased positive regulation of cell population proliferation], in Mammary Glands, Human, Cell Line, Tumor (PMID 26643609)
- SNAI1 protein inhibits the reaction [Lapatinib results in decreased positive regulation of cell population proliferation], in Mammary Glands, Human, Cell Line, Tumor (PMID 26643609)
- TGFB1 protein inhibits the reaction [Lapatinib results in decreased positive regulation of cell population proliferation], in Mammary Glands, Human, Cell Line, Tumor (PMID 26643609)
- Buthionine Sulfoximine promotes the reaction [Lapatinib metabolite results in decreased positive regulation of cellular respiration], in Hep G2 Cells (PMID 26958860)
- [CYP3A4 protein results in increased metabolism of Lapatinib] which results in decreased positive regulation of cellular respiration, in Hep G2 Cells (PMID 26958860)
- [CYP3A5 protein results in increased metabolism of Lapatinib] which results in decreased positive regulation of cellular respiration, in Hep G2 Cells (PMID 26958860)
- Lapatinib metabolite results in decreased positive regulation of cellular respiration, in Hep G2 Cells (PMID 26958860)
- [Lapatinib results in decreased susceptibility to Lapatinib] which results in increased positive regulation of epithelial to mesenchymal transition, in Mammary Glands, Human, Cell Line, Tumor (PMID 26643609)
- Niclosamide inhibits the reaction [[Lapatinib results in decreased susceptibility to Lapatinib] which results in increased positive regulation of epithelial to mesenchymal transition], in Mammary Glands, Human, Cell Line, Tumor (PMID 26643609)
- [Lapatinib affects regulation of ATP metabolic process] which results in decreased abundance of Adenosine Triphosphate, in Hepatocytes (PMID 37788138)
- [Lapatinib affects regulation of ATP metabolic process] which results in decreased abundance of Adenosine Triphosphate, in Hep G2 Cells (PMID 37788138)
- [Lapatinib co-treated with sodium arsenite] affects regulation of mitochondrial membrane potential, in Urothelium, Cell Line, Transformed, Mitochondria (PMID 32890875)
- Lapatinib results in decreased response to antineoplastic agent, in Mammary Glands, Human, Cell Line, Tumor (PMID 26643609)
- [Lapatinib results in decreased response to antineoplastic agent] which results in decreased susceptibility to Lapatinib, in Mammary Glands, Human, Cell Line, Tumor (PMID 26643609)
- Lapatinib results in increased response to antineoplastic agent, in Epithelial Cells, Cell Line, Tumor (PMID 18829547)
- Lapatinib results in increased response to antineoplastic agent, in Colon, Cell Line, Tumor (PMID 18829547)
- [Lapatinib results in increased response to antineoplastic agent] which results in increased susceptibility to Mitoxantrone, in Colon, Cell Line, Tumor (PMID 18829547)
- [Lapatinib results in increased response to antineoplastic agent] which results in increased susceptibility to Topotecan, in Colon, Cell Line, Tumor (PMID 18829547)
- Lapatinib metabolite results in increased response to photooxidative stress (PMID 32815004)
- [Lapatinib metabolite results in increased response to photooxidative stress] which results in increased oxidation of ALB protein (PMID 32815004)
- Lapatinib results in increased response to photooxidative stress (PMID 32815004)
- [Lapatinib results in increased response to photooxidative stress] which results in increased oxidation of ALB protein (PMID 32815004)
- Lapatinib results in decreased sarcomere organization, in Pluripotent Stem Cells, Myocytes, Cardiac (PMID 31533062)
- AKT activator SC79 inhibits the reaction [Lapatinib inhibits the reaction [sodium arsenite results in increased wound healing, spreading of cells]], in Urothelium, Cell Line, Transformed (PMID 32890875)
- [Genistein co-treated with Lapatinib] affects the reaction [[sodium arsenite results in increased abundance of Arsenic] which affects wound healing, spreading of cells], in Urothelium, Epithelial Cells, Cell Line, Transformed (PMID 33396024)
- Lapatinib affects the reaction [CXCL8 protein affects the reaction [[sodium arsenite results in increased abundance of Arsenic] which affects wound healing, spreading of cells]], in Urothelium, Epithelial Cells, Cell Line, Transformed (PMID 33396024)
- Lapatinib inhibits the reaction [sodium arsenite results in increased wound healing, spreading of cells], in Urothelium, Cell Line, Transformed (PMID 32890875)
- SB 203580 inhibits the reaction [Lapatinib inhibits the reaction [sodium arsenite results in increased wound healing, spreading of cells]], in Urothelium, Cell Line, Transformed (PMID 32890875)
- Lapatinib results in decreased xenobiotic export from cell, in HEK293 Cells (PMID 18829547)
- [Lapatinib results in decreased xenobiotic export from cell] which results in increased susceptibility to Mitoxantrone, in HEK293 Cells (PMID 18829547)
